Reaction: D-Glyceraldehyde 3-phosphate + Phosphate + Nicotinamide hypoxanthine dinucleotide <-> Glycerate 1,3-bisphosphate + H+ + Deamino-NADH (SABIO-RK)

Homo sapiens: glyceraldehyde-3-phosphate dehydrogenase (phosphorylating) (EC 1.2.1.12), GAPDH (P04406). Source: Isolation and characterization of glyceraldehyde-3-phosphate dehydrogenase from human erythrocyte membranes (PMID 229773).
  - Nicotinamide hypoxanthine dinucleotide + Phosphate + D-Glyceraldehyde 3-phosphate => Glycerate 1,3-bisphosphate + Deamino-NADH + H+; tissue erythrocyte; rate law Michaelis-Menten; pH 8.6, 23 °C; concentration(D-Glyceraldehyde 3-phosphate) 0.002 M, concentration(Phosphate) 0.05 M, Km(Nicotinamide hypoxanthine dinucleotide) 0.0014 M, concentration(Nicotinamide hypoxanthine dinucleotide) 0 to 0.002 M
Oryctolagus cuniculus: glyceraldehyde-3-phosphate dehydrogenase (phosphorylating) (EC 1.2.1.12), GAPDH (P46406). Source: Isolation and characterization of glyceraldehyde-3-phosphate dehydrogenase from human erythrocyte membranes (PMID 229773).
  - Nicotinamide hypoxanthine dinucleotide + Phosphate + D-Glyceraldehyde 3-phosphate => H+ + Deamino-NADH + Glycerate 1,3-bisphosphate; tissue muscle; rate law Michaelis-Menten; pH 8.6, 23 °C; concentration(D-Glyceraldehyde 3-phosphate) 0.002 M, Km(Nicotinamide hypoxanthine dinucleotide) 0.0023 M, concentration(Phosphate) 0.05 M, concentration(Nicotinamide hypoxanthine dinucleotide) 0 to 0.002 M